Causal activity model. Organism: Homo sapiens.

1. protein serine/threonine kinase activity, enabled by STK4 [direct assay: PMID 30901564]
   input: RNF31 [PMID 30901564]
   occurs in: cytoplasm [PMID 35429439]
   part of: negative regulation of protein linear polyubiquitination (part of negative regulation of canonical NF-kappaB signal transduction) [PMID 30901564]
   directly negatively regulates (-) step 2 (RNF31 ubiquitin protein ligase activity) [direct assay: PMID 30901564]
2. ubiquitin protein ligase activity, enabled by RNF31 (part of LUBAC complex) [direct assay: PMID 21455173]
   input: RIPK1 [PMID 21455173]
   part of: protein linear polyubiquitination (part of positive regulation of canonical NF-kappaB signal transduction) [PMID 21455173]
   directly positively regulates (+) step 3 (RIPK1 signaling adaptor activity) [direct assay: PMID 21455173]
3. signaling adaptor activity, enabled by RIPK1 (part of tumor necrosis factor receptor superfamily complex) [direct assay: PMID 41922760]
   input: TAB2 [PMID 15327770]
   part of: positive regulation of canonical NF-kappaB signal transduction [PMID 15327770]
   directly negatively regulates (-) step 4 (RIPK1 protein serine/threonine kinase activity) [direct assay: PMID 41922760]
   directly positively regulates (+) step 5 (TAB2 K63-linked polyubiquitin modification-dependent protein binding) [direct assay: PMID 41922760]
4. protein serine/threonine kinase activity, enabled by RIPK1 [direct assay: PMID 22817896]
   input: RIPK3 [PMID 22817896]
   occurs in: cytoplasm [GO_REF:0000024]
   part of: necroptotic signaling pathway [PMID 22817896]
5. K63-linked polyubiquitin modification-dependent protein binding, enabled by TAB2 [direct assay: PMID 15327770]
   part of: positive regulation of canonical NF-kappaB signal transduction [PMID 15327770]

Gene products: RIPK1, RIPK3, RNF31, STK4, TAB2

Model: STK4 negatively regulates TNF-induced NF-kappa-B signaling by inhibiting RNF31 (Human).